# Ketobemidone Action Pathway (SMP0000690, PW000667)

Organism: Homo sapiens
Category: Metabolite Pathway / Drug Action

## Summary
Ketobemidone (also known as Ketogan) is analgesic that can bind to mu-type opioid receptor to activate associated G-protein in the sensory neurons of central nervous system (CNS), which will reduce the level of intracellular cAMP by inhibiting adenylate cyclase. The binding of ketobemidone acetate will eventually lead to reduced pain because of decreased nerve conduction and release of neurotransmitter. Hyperpolarization of neuron is caused by inactivation of calcium channels and activation of potassium channels via facilitated by G-protein.

## Steps
1. Transport: Potassium [Cytoplasm] => Potassium [Extracellular Space]; transporter: Nicotinic Acetylcholine Receptor (CHRNB2, CHRNA4), Voltage Gated Potassium Channel (KCND2, KCNIP2)
2. Transport: Sodium [Extracellular Space] => Sodium [Cytoplasm]; transporter: Sodium channel (SCN10A, SCN1B), Nicotinic Acetylcholine Receptor (CHRNB2, CHRNA4)
3. Transport: Calcium [Extracellular Space] => Calcium [Cytoplasm]; transporter: L type Calcium channel (CACNA2D2, CACNB1, CACNA1A), Nicotinic Acetylcholine Receptor (CHRNB2, CHRNA4), Glutamate receptor ionotropic (GRIN3A, GRIN2A, GRIN1)
4. Transport: Norepinephrine => Norepinephrine [Extracellular Space]
5. Transport: Sodium [Extracellular Space] + Norepinephrine [Extracellular Space] => Norepinephrine + Sodium; transporter: Sodium-dependent noradrenaline transporter (SLC6A2)
6. Transport: Serotonin => Serotonin [Extracellular Space]
7. Transport: Sodium [Extracellular Space] + Serotonin [Extracellular Space] => Serotonin + Sodium; transporter: Sodium-dependent serotonin transporter (SLC6A4)
8. Transport: Sodium [Extracellular Space] + Dopamine [Extracellular Space] => Dopamine + Sodium; transporter: Sodium-dependent dopamine transporter (SLC6A3)
9. Transport: Dopamine => Dopamine [Extracellular Space]
10. Adenosine triphosphate [Neuron, Cytoplasm] + Water [Neuron, Cytoplasm] + 3 Sodium [Neuron, Cytoplasm] + 2 Potassium [Neuron, Extracellular Space] => Adenosine diphosphate [Neuron, Cytoplasm] + Phosphate [Neuron, Cytoplasm] + 3 Sodium [Neuron, Extracellular Space] + 2 Potassium [Neuron, Cytoplasm]; catalysed by Sodium/potassium ATPase (ATP1A3, ATP1A2, FXYD2, ATP1B3, ATP1A4, ATP1B2, ATP1B1, ATP1A1) in Cell Membrane; EC 3.6.3.9
11. Pro-opiomelanocortin (POMC) => Beta-endorphin (POMC); catalysed by Neuroendocrine convertase 2 (PCSK2); EC 3.4.21.94
12. Transport: Beta-endorphin (POMC) => Beta-endorphin (POMC) [Extracellular Space]

## Regulation
Activation (+): Norepinephrine activation of Alpha-1A adrenergic receptor; Alpha-1A adrenergic receptor (ADRA1A) [Cell Membrane]; Norepinephrine [Extracellular Space]
Activation (+): Dopamine activation of dopamine receptor; Dopamine [Extracellular Space]; D(1A) dopamine receptor (DRD1) [Cell Membrane]
Activation (+): Ketobemidone activation of Mu-type opioid receptor; Mu-type opioid receptor (OPRM1); Ketobemidone
Activation (+): Beta-Endorphin activation of Mu-Type Receptor; Beta-endorphin (POMC) [Extracellular Space]; Mu-type opioid receptor (OPRM1) [Cell Membrane]
Activation (+): Serotonin activate of 5-hydroxytryptamine receptor 1A; 5-hydroxytryptamine receptor 1A (HTR1A) [Cell Membrane]; Serotonin [Extracellular Space]

## Linked pathways
Ketobemidone activation of Mu-type opioid receptor; Beta-Endorphin activation of Mu-Type Receptor; Serotonin activate of 5-hydroxytryptamine receptor 1A; Norepinephrine activation of Alpha-1A adrenergic receptor; Dopamine activation of dopamine receptor

## Proteins
Sodium/potassium-transporting ATPase subunit alpha-3 (ATP1A3, P13637); Alpha-1A adrenergic receptor (ADRA1A, P35348); Glutamate [NMDA] receptor subunit 3A (GRIN3A, Q8TCU5); Sodium channel subunit beta-1 (SCN1B, Q07699); ATPase, (Na+)/K+ transporting, beta 4 polypeptide (B7ZKV8); Beta-endorphin (POMC, P01203); Sodium channel protein type 10 subunit alpha (SCN10A, Q9Y5Y9); Sodium/potassium-transporting ATPase subunit gamma (FXYD2, P54710); Sodium/potassium-transporting ATPase subunit beta-3 (ATP1B3, P54709); Sodium-dependent noradrenaline transporter (SLC6A2, P23975); Neuroendocrine convertase 2 (PCSK2, P16519); Neuronal acetylcholine receptor subunit alpha-4 (CHRNA4, P43681); Pro-opiomelanocortin (POMC, P01189); D(1A) dopamine receptor (DRD1, P21728); Neuronal acetylcholine receptor subunit beta-2 (CHRNB2, P17787); Sodium-dependent serotonin transporter (SLC6A4, P31645); Sodium/potassium-transporting ATPase subunit beta-1 (ATP1B1, P05026); Sodium/potassium-transporting ATPase subunit beta-2 (ATP1B2, P14415); Sodium/potassium-transporting ATPase subunit alpha-4 (ATP1A4, Q13733); Sodium/potassium-transporting ATPase subunit alpha-1 (ATP1A1, P05023); Voltage-dependent calcium channel subunit alpha-2/delta-2 (CACNA2D2, Q9NY47); Sodium-dependent dopamine transporter (SLC6A3, Q01959); Voltage-dependent P/Q-type calcium channel subunit alpha-1A (CACNA1A, O00555); Mu-type opioid receptor (OPRM1, P35372); Glutamate [NMDA] receptor subunit zeta-1 (GRIN1, Q05586); 5-hydroxytryptamine receptor 1A (HTR1A, P08908); Voltage-dependent L-type calcium channel subunit beta-1 (CACNB1, Q02641); Kv channel-interacting protein 2 (KCNIP2, Q9NS61); Glutamate [NMDA] receptor subunit epsilon-1 (GRIN2A, Q12879); Potassium voltage-gated channel subfamily D member 2 (KCND2, Q9NZV8); Sodium/potassium-transporting ATPase subunit alpha-2 (ATP1A2, P50993)

## Metabolites
Adenosine diphosphate; Adenosine triphosphate; Calcium; Dopamine; Ketobemidone; Norepinephrine; Phosphate; Potassium; Serotonin; Sodium; Water

## References
PMID 2841104, PMID 7905839, PMID 7957926, PMID 7891175, PMID 11176968, PMID 10049321, PMID 8898206, PMID 1385409, PMID 1309651, PMID 7916667, PMID 9880589, PMID 10766861, PMID 10762351, PMID 9839820, PMID 16641997, PMID 21248752, PMID 7851891, PMID 1